MNXR136126: 3-Octaprenyl-4-hydroxybenzoate mitochondrial transport

Reaction: 3-Octaprenyl-4-hydroxybenzoate (5 repeating units) (MNXM8120) [side 1] = 3-Octaprenyl-4-hydroxybenzoate (5 repeating units) (MNXM8120) [side 2]
Mass and charge balanced. Transport between compartments.
Compounds:
- 3-Octaprenyl-4-hydroxybenzoate (5 repeating units) (MNXM8120; seedM:cpd15208)

The same reaction in each source database:
- ModelSEED rxn09797 (3-Octaprenyl-4-hydroxybenzoate mitochondrial transport; 3-Octaprenyl-4-hydroxybenzoate transport; 3OPHB_5tm): 3-Octaprenyl-4-hydroxybenzoate (5 repeating units) [inside] = 3-Octaprenyl-4-hydroxybenzoate (5 repeating units) [outside]
